Pathway: Amine and polyamine biosynthesis
Organism: Phlegmariurus tetrastichus (Tropical firmoss) (Lycopodium tetrastichum)

Class: Amine and polyamine biosynthesis

Member: Lysine decarboxylase 1, gene LDC1, UniProt A0A8F1SZZ8, EC 4.1.1.18
  L-lysine + H(+) => cadaverine + CO2 [RHEA:22352] PMID:34112718, PMID:37938780
  Cofactors: pyridoxal 5'-phosphate
  Evidence for the pathway: experimental (PMID:34112718, PMID:37938780)
Member: Lysine decarboxylase 2, gene LDC2, UniProt A0A8F1NN86, EC 4.1.1.18
  L-lysine + H(+) => cadaverine + CO2 [RHEA:22352] PMID:34112718
  Cofactors: pyridoxal 5'-phosphate
  Evidence for the pathway: experimental (PMID:34112718)
